Organism: Pseudomonas aeruginosa PAO1
Location: Cytoplasmic
General function: oxidation-reduction process
Specific function: oxidoreductase activity, oxidoreductase activity, acting on paired donors, with incorporation or reduction of molecular oxygen, 2-oxoglutarate as one donor, and incorporation of one atom each of oxygen into both donors, iron ion binding

Gene Ontology
Function: oxidoreductase activity; oxidoreductase activity, acting on paired donors, with incorporation or reduction of molecular oxygen, 2-oxoglutarate as one donor, and incorporation of one atom each of oxygen into both donors; iron ion binding
Process: oxidation-reduction process

Protein: probable iron/ascorbate oxidoreductase (PA4191)